Benzoyl-CoA + Reduced acceptor <=> Cyclohexa-1,5-diene-1-carbonyl-CoA + Acceptor
KEGG reaction R10961

## Equation
Benzoyl-CoA + Reduced acceptor <=> Cyclohexa-1,5-diene-1-carbonyl-CoA + Acceptor

## Compounds
Acceptor (C00028)
Reduced acceptor (C00030)
Benzoyl-CoA (C00512, C28H40N7O17P3S)
Cyclohexa-1,5-diene-1-carbonyl-CoA (C06322, C28H42N7O17P3S)

## Substrate-product pairs
Benzoyl-CoA / Cyclohexa-1,5-diene-1-carbonyl-CoA (RC01839)

## Pathways
Benzoate degradation (map00362)
Microbial metabolism in diverse environments (map01120)
Degradation of aromatic compounds (map01220)

## Modules
Benzoyl-CoA degradation, benzoyl-CoA => 3-hydroxypimeloyl-CoA (M00541)

## Enzymes
(EC 1.3.-.-)

## Orthologs
benzoyl-CoA reductase subunit BamB (bamB, K19515)
benzoyl-CoA reductase subunit BamC (bamC, K19516)

## Comment
benzoyl-CoA reductase
